Methyl fluoride: biotransformation pathway (enviPath, EAWAG-BBD)

Methyl fluoride, or Freon 41, is a gas that has been investigated as an inhibitor of methanotrophy and nitrification in soils ([http://www.ncbi.nlm.nih.gov/pubmed/16348771|Oremland & Culbertson, 1992]) More recently, methyl fluoride metabolism has been investigated ([http://www.ncbi.nlm.nih.gov/pubmed/8085841|Hyman et al., 1994]).